(S)-norlaudanine (cpd33152) in ModelSEED biochemistry

formula C19H24NO4, charge 1, mass 330.403; SMILES COc1cc(C[C@@H]2[NH2+]CCc3cc(OC)c(OC)cc32)ccc1O; InChIKey FUTZESSLBXJDFG-HNNXBMFYSA-O

MetaCyc CPD-15801

Formed in:
- S-Adenosyl-L-methionine + (S)-Nororientaline <=> S-Adenosyl-homocysteine + H+ + (S)-norlaudanine (rxn44216)
Consumed in:
- S-Adenosyl-L-methionine + (S)-norlaudanine <=> S-Adenosyl-homocysteine + H+ + (S)-tetrahydropapaverine (rxn40872)